Caption: Metabolic map of pathway interconnections between quinate, benzoate, trans-cinnamate and salicylate catabolic systems. Precursors are indicated in red, enzymes are indicated in blue squares and intermediate compounds are indicated in small blue circles. Drawing based on Kyoto Encyclopedia of Genes and Genomes (KEGG) homepage (https://www.genome.jp/kegg)
Paper: Functional genomics analysis of a phyllospheric Pseudomonas spp with potential for biological control against coffee rust. Leandro Pio de Sousa, et al. BMC Microbiol. 2022;22:222. PMC9494895, F1
Pathway figure: Functional genomics analysis of a phyllospheric Pseudomonas spp with potential for biological control against coffee rust
